Causal activity model. Organism: Saccharomyces cerevisiae S288C.

1. glycerol-3-phosphate dehydrogenase [NAD(P)+] activity, enabled by GPD1 [GO_REF:0000123]
   hydron + glycerone phosphate(2-) + NADH(2-) => NAD(1-) + sn-glycerol 3-phosphate(2-) [GO_REF:0000123]
   occurs in: cytosol [GO_REF:0000123]
   part of: glycerol biosynthetic process [GO_REF:0000123]
   is causally upstream of step 4 (GPP1 sn-glycerol 1-phosphatase activity) [GO_REF:0000123]; step 3 (GPP2 sn-glycerol 1-phosphatase activity) [GO_REF:0000123]

2. glycerol-3-phosphate dehydrogenase [NAD(P)+] activity, enabled by GPD2 [GO_REF:0000123]
   NADH(2-) + hydron + glycerone phosphate(2-) => sn-glycerol 3-phosphate(2-) + NAD(1-) [GO_REF:0000123]
   occurs in: cytosol [GO_REF:0000123]
   part of: glycerol biosynthetic process
   is causally upstream of step 4 (GPP1 sn-glycerol 1-phosphatase activity) [GO_REF:0000123]; step 3 (GPP2 sn-glycerol 1-phosphatase activity) [GO_REF:0000123]

3. sn-glycerol 1-phosphatase activity, enabled by GPP2 [GO_REF:0000123]
   water + glycerol 1-phosphate(2-) => glycerol + hydrogenphosphate [GO_REF:0000123]
   occurs in: cytosol [GO_REF:0000123]
   part of: glycerol biosynthetic process [GO_REF:0000123]

4. sn-glycerol 1-phosphatase activity, enabled by GPP1 [GO_REF:0000123]
   water + glycerol 1-phosphate(2-) => glycerol + hydrogenphosphate [GO_REF:0000123]
   occurs in: cytosol [GO_REF:0000123]
   part of: glycerol biosynthetic process [GO_REF:0000123]

Gene products: GPD1, GPD2, GPP1, GPP2

Model: glycerol biosynthesis